3-(aryl)acrylate reductase
Rhea reaction RHEA:60104

Enzyme classification: EC 1.3.8.15, 3-(aryl)acrylate reductase
Equation: indole-3-propanoate + oxidized [electron-transfer flavoprotein] + H(+) = (E)-3-(indol-3-yl)acrylate + reduced [electron-transfer flavoprotein]
Participants:
- indole-3-propanoate [3-(1H-indol-3-yl)propanoate]: CHEBI:82916; formula C11H10NO2, charge -1; SMILES O=C([O-])CCc1c[nH]c2ccccc12
- oxidized [electron-transfer flavoprotein]: GENERIC:10685; reactive part FAD (CHEBI:57692)
- H(+) [hydron]: CHEBI:15378; formula H, charge 1; SMILES [H+]
- (E)-3-(indol-3-yl)acrylate [(E)-3-(indol-3-yl)acrylate(1−)]: CHEBI:131929; formula C11H8NO2, charge -1; SMILES O=C([O-])/C=C/c1c[nH]c2ccccc12
- reduced [electron-transfer flavoprotein]: GENERIC:10686; reactive part FADH2 (CHEBI:58307)
Reaction SMILES (left to right): O=C([O-])CCC1=CN/C2=C\C=C/C=C\12.CC1=CC2=C(C=C1C)N(C[C@H](O)[C@H](O)[C@H](O)COP(=O)([O-])OP(=O)([O-])OC[C@H]1O[C@@H](N3C=NC4=C3N=CN=C4N)[C@H](O)[C@@H]1O)C1=NC(=O)[N-]C(=O)C1=N2.[H+]>>O=C([O-])/C=C/C1=CNC2=C1C=CC=C2.CC1=CC2=C(C=C1C)N(C[C@H](O)[C@H](O)[C@H](O)COP(=O)([O-])OP(=O)([O-])OC[C@H]1O[C@@H](N3C=NC4=C3N=CN=C4N)[C@H](O)[C@@H]1O)C1=C(N2)C(=O)NC(=O)N1
Status: approved, chemically balanced.
Cross-references: MetaCyc RXN-19885; KEGG R12536

Enzymes curated in Swiss-Prot (1 proteins, 1 organisms):
- Clostridium sporogenes (strain ATCC 15579): acdA, 3-(aryl)acrylate reductase (J7TF92; physiological direction right-to-left; experimental; PMID:29168502)

Literature: PMID:29168502
